Automatic matches of the figure's words to Homo sapiens gene names (unchecked): TEP1, SEC62, TNP1, TERT, TNP2, BAAT, CDKN2B

Caption: Proposed degradation pathway for CBZ by the hybrid laccase-photo-Fenton system in continuous flow regime
Paper: Efficient Degradation of Carbamazepine in Continuous
and Batch Modes by Laccase-Photo-Fenton-Intensified Hybrid Treatment. Natalia Klanovicz, et al. ACS ES T Water. 2025 Nov 24;5(12). PMC12706775, F7
Pathway figure: Efficient Degradation of Carbamazepine in Continuous and Batch Modes by Laccase-Photo-Fenton-Intensified Hybrid Treatment
